D-mannose degradation I (MetaCyc pathway; reactions matched in BKMS-react)

- mannose-6-phosphate isomerase (EC 5.3.1.8) [Homo sapiens MPI; Mus musculus Mpi; Saccharomyces cerevisiae S288C PMI40; Escherichia coli K-12 manA; Arabidopsis thaliana PMI1, PMI2; Bacillus subtilis subsp. subtilis str. 168 manA, gmuF, yvyI]; glucose-6-phosphate isomerase (EC 5.3.1.9) [Homo sapiens GPI; Mus musculus Gpi; Saccharomyces cerevisiae S288C PGI1; Escherichia coli K-12 pgi; Arabidopsis thaliana PGI1, PGIC; Bacillus subtilis subsp. subtilis str. 168 pgi]: D-Mannose 6-phosphate = D-fructose 6-phosphate
   note: natural substrates
   ids: KEGG R00772,R01819; MetaCyc MANNPISOM-RXN; SABIO-RK 1124; BRENDA BR239
- protein-Npi-phosphohistidine-D-mannose phosphotransferase (EC 2.7.1.191) [Escherichia coli K-12 manX; Bacillus subtilis subsp. subtilis str. 168 manR, manP]: [HPr protein]-Npi-phospho-L-histidine + D-mannopyranose = D-mannopyranose 6-phosphate + [HPr]-L-histidine
   note: natural substrates, protein
   ids: MetaCyc TRANS-RXN-165
Gene names in square brackets are Swiss-Prot proteins with that EC number.